SMAD2/3 MH2 Domain Mutants in Cancer

Organism: Homo sapiens
Source: Reactome R-HSA-3315487

Parent pathway: Loss of Function of SMAD2/3 in Cancer

Mutations in the MH2 domain of SMAD2 and SMAD3 affect their ability to form heterotrimers with SMAD4, thereby impairing TGF-beta signaling (Fleming et al. 2013).
The SMAD2 and SMAD3 MH2 domain residues most frequently targeted by missense mutations are those that are homologous to SMAD4 MH2 domain residues shown to be involved in the formation of SMAD heterotrimers. Asp300 of SMAD2 and Asp258 of SMAD3 correspond to the frequently mutated Asp351 of SMAD4. Pro305 of SMAD2 corresponds to the frequently mutated Pro356 of SMAD4, while Ala354 of SMAD2 corresponds to Ala406 of SMAD4. Arg268 of SMAD3 corresponds to the frequently mutated Arg361 of SMAD4. SMAD2 and SMAD3 MH2 domain mutations have been examined in most detail in colorectal cancer (Fleming et al. 2013).
References, PMID: 23139211

Steps:

(1) Phosphorylated SMAD2/3 MH2 Domain Mutants do not bind SMAD4
Phosphorylated SMAD2 and SMAD3 MH2 domain mutants cannot form heterotrimers with SMAD4 (Fleming et al. 2013), leading to the loss of TGF-beta-induced regulation of gene expression and aberrant cell differentiation and proliferation.
SMAD2 MH2 domain mutants SMAD2 A354T, SMAD2 D300A, SMAD2 D300N and SMAD2 P305L, as well as SMAD3 MH2 domain mutants SMAD3 D258N and SMAD3 R268C are annotated as characterized mutant set members based on structural and/or functional studies (Fleming et al. 2013). SMAD2 mutants SMAD2 D300V and SMAD2 P305Q, and SMAD3 mutant SMAD2 R268C are annotated as candidate members of the mutant set, based on sequence similarity with characterized mutants.
As SMAD2 and SMAD3 MH2 domain mutations mainly affect amino acid residues involved in SMAD oligomerization (Fleming et al. 2013) and not residues involved in SMAD2/SMAD3 binding to ZFYVE9 (SARA) nor the phosphorylation motif (Wu et al. 2000), it is assumed that SARA can recruit SMAD2/3 MH2 domain mutants to activated TGF-beta receptor 1 (TGFBR1), and that SMAD2/3 MH2 domain mutants can be phosphorylated by TGFBR1, after which they would dissociate from TGFBR1, similarly to the wild-type SMAD2 and SMAD3. This has not been directly experimentally examined.
Failed reaction: it does not take place, and no products form. Normal inputs: 2 p-2S-SMAD2/3 MH2 Domain Mutants + SMAD4
Compartment: cytosol
Where:
  p-2S-SMAD2/3 MH2 Domain Mutants = any of p-2S-SMAD2 MH2 Domain Mutants, p-2S-SMAD3 MH2 Domain Mutants
  p-2S-SMAD2 MH2 Domain Mutants = any of p-S465,S467-SMAD2 A354T, p-S465,S467-SMAD2 D300A, p-S465,S467-SMAD2 D300N, p-S465,S467-SMAD2 P305L, p-S465,S467-SMAD2 D300V, p-S465,S467-SMAD2 P305Q
  p-S465,S467-SMAD2 A354T: with O-phospho-L-serine at 465, O-phospho-L-serine at 467
  p-S465,S467-SMAD2 D300A: with O-phospho-L-serine at 465, O-phospho-L-serine at 467
  p-S465,S467-SMAD2 D300N: with O-phospho-L-serine at 465, O-phospho-L-serine at 467
  p-S465,S467-SMAD2 P305L: with O-phospho-L-serine at 465, O-phospho-L-serine at 467
  p-S465,S467-SMAD2 D300V: with O-phospho-L-serine at 465, O-phospho-L-serine at 467
  p-S465,S467-SMAD2 P305Q: with O-phospho-L-serine at 465, O-phospho-L-serine at 467
  p-2S-SMAD3 MH2 Domain Mutants = any of p-S423,S425-SMAD3 D258N, p-S423,S425-SMAD3 R268C, p-S423,S425-SMAD3 R268H
  p-S423,S425-SMAD3 D258N: with O-phospho-L-serine at 423, O-phospho-L-serine at 425
  p-S423,S425-SMAD3 R268C: with O-phospho-L-serine at 423, O-phospho-L-serine at 425
  p-S423,S425-SMAD3 R268H: with O-phospho-L-serine at 423, O-phospho-L-serine at 425
References, PMID: 23139211, 10615055

Members (3): SMAD2, SMAD3, SMAD4